Trmt1: innate immunity interactions
Curated in InnateDB. Organism: Mus musculus.

Trmt1 interacts with Tal1 (physical association; Trmt1 dna). chromatin immunoprecipitation assay, hematopoietic progenitor cell, hematopoietic cell line, PMID 19346495